MNXR112240: Alpha-methylacyl-CoA racemase

Reaction: (25R)-3alpha,7alpha,12alpha-trihydroxy-5beta-cholestan-26-oyl-CoA (MNXM1103601) = (25S)-3alpha,7alpha,12alpha-trihydroxy-5beta-cholestan-26-oyl-CoA (MNXM1103883)
Mass and charge balanced.
Compounds:
- (25R)-3alpha,7alpha,12alpha-trihydroxy-5beta-cholestan-26-oyl-CoA (MNXM1103601; chebi:58677), C48H76N7O20P3S, charge -4, SMILES C[C@H](CCC[C@@H](C)[C@H]1CC[C@H]2[C@@H]3[C@H](O)C[C@@H]4C[C@H](O)CC[C@]4(C)[C@H]3C[C@H](O)[C@]12C)C(=O)SCCNC(=O)CCNC(=O)[C@H](O)C(C)(C)COP(=O)([O-])OP(=O)([O-])OC[C@H]1O[C@@H](N2C=NC3=C2N=CN=C3N)[C@H](O)[C@@H]1OP(=O)([O-])[O-]
- (25S)-3alpha,7alpha,12alpha-trihydroxy-5beta-cholestan-26-oyl-CoA (MNXM1103883; chebi:77251), C48H76N7O20P3S, charge -4, SMILES C[C@H](CCC[C@H](C)C(=O)SCCNC(=O)CCNC(=O)[C@H](O)C(C)(C)COP(=O)([O-])OP(=O)([O-])OC[C@H]1O[C@@H](N2C=NC3=C2N=CN=C3N)[C@H](O)[C@@H]1OP(=O)([O-])[O-])[C@H]1CC[C@H]2[C@@H]3[C@H](O)C[C@@H]4C[C@H](O)CC[C@]4(C)[C@H]3C[C@H](O)[C@]12C
EC numbers: 5.1.99.4 (alpha-methylacyl-CoA racemase)

The same reaction in each source database:
- BiGG AMACRp (Alpha-methylacyl-CoA racemase): 3alpha,7alpha,12alpha-Trihydroxy-5beta-cholestanoyl-CoA(S) = 3alpha,7alpha,12alpha-Trihydroxy-5beta-cholestanoyl-CoA
- BiGG AMACRr (Alpha-methylacyl-CoA racemase): 3alpha,7alpha,12alpha-Trihydroxy-5beta-cholestanoyl-CoA(S) = 3alpha,7alpha,12alpha-Trihydroxy-5beta-cholestanoyl-CoA
- BiGG HMR_1635 (Alpha-Methylacyl Coenzyme A Racemase): 3alpha,7alpha,12alpha-Trihydroxy-5beta-cholestanoyl-CoA(S) = 3alpha,7alpha,12alpha-Trihydroxy-5beta-cholestanoyl-CoA
- BiGG RE2624M (Alpha-Methylacyl Coenzyme A Racemase): 3alpha,7alpha,12alpha-Trihydroxy-5beta-cholestanoyl-CoA = 25(S)-Trihydroxycoprostanoyl Coenzyme A
- BiGG RE2624X (Alpha-Methylacyl Coenzyme A Racemase): 3alpha,7alpha,12alpha-Trihydroxy-5beta-cholestanoyl-CoA = 25(S)-Trihydroxycoprostanoyl Coenzyme A
- KEGG R08734 (3alpha,7alpha,12alpha-trihydroxy-5beta-cholestan-26-oyl-CoA 25-epimerase): (25R)-3alpha,7alpha,12alpha-Trihydroxy-5beta-cholestan-26-oyl-CoA <=> (25S)-3alpha,7alpha,12alpha-Trihydroxy-5beta-cholestan-26-oyl-CoA
- MetaCyc RXN-9797: (25S)-3alpha,7alpha,12alpha-trihydroxy-5beta-cholestanoyl-CoA <=> (25R)-3alpha,7alpha,12alpha-trihydroxy-5beta-cholestanoyl-CoA
- Rhea 40455: (25R)-3alpha,7alpha,12alpha-trihydroxy-5beta-cholestan-26-oyl-CoA = (25S)-3alpha,7alpha,12alpha-trihydroxy-5beta-cholestan-26-oyl-CoA
- ModelSEED rxn14311 (3alpha,7alpha,12alpha-trihydroxy-5beta-cholestan-26-oyl-CoA 25-epimerase; 3alpha,7alpha,12alpha-trihydroxy-5beta-cholestan-26-oyl-CoA25-epimerase; R08734): (25R)-3alpha,7alpha,12alpha-Trihydroxy-5beta-cholestan-26-oyl-CoA = (25S)-3alpha,7alpha,12alpha-Trihydroxy-5beta-cholestan-26-oyl-CoA
